MNXR149195: phospholipid:diacylglycerol acyltransferase

Reaction: Lysophospholipid + a linoleate-containing triacyl-sn-glycerol = a 1,2-diacyl-sn-glycerol + Phospholipid
Mass and charge balanced.
Compounds:
- Lysophospholipid (MNXM62358; keggC:C06254), C4H7O7P*2, charge 0, SMILES [*]OP(=O)(O)OCC(O)COC([*])=O
- a linoleate-containing triacyl-sn-glycerol (MNXM732990; metacycM:Linoleate-containing-TGs), C6H5O6*3, charge 0, SMILES [*]C(=O)OCC(COC([*])=O)OC([*])=O
- a 1,2-diacyl-sn-glycerol (MNXM738562; metacycM:DIACYLGLYCEROL), C5H6O5*2, charge 0, SMILES [*]C(=O)OC[C@H](CO)OC([*])=O
- Phospholipid (MNXM93813; keggC:C00865), C5H6O8P*3, charge 0, SMILES [*]OP(=O)(O)OCC(COC([*])=O)OC([*])=O
EC numbers: 2.3.1.158 (phospholipid:diacylglycerol acyltransferase)

The same reaction in each source database:
- MetaCyc 2.3.1.158-RXN: a 1,2-diacyl-sn-glycerol + a phospholipid => a triacyl-sn-glycerol + a lysophospholipid
